Glucosyl-limonin (cpd12897) in ModelSEED biochemistry

formula C32H41O14, charge -1, mass 0.0; SMILES CC1(C)O[C@H]2CC(=O)OC[C@]23[C@H]2CC[C@@](C)([C@@H](O[C@@H]4O[C@H](CO)[C@@H](O)[C@H](O)[C@H]4O)c4ccoc4)[C@@]4(O[C@@H]4C(=O)[O-])[C@]2(C)C(=O)C[C@@H]13; InChIKey FYIKIBQJAJRKQM-WNCNYDOCSA-M

Synonyms: (3'S,4aS,6aR,8aR,9R,10S,12aR,12bR)-10-[(R)-furan-3-yl(beta-D-glucopyranosyloxy)methyl]-6,6,8a,10-tetramethyl-3,8-dioxodecahydro-3H,6H-spiro[naphtho[1',2':3,4]furo[3,2-c]pyran-9,2'-oxirane]-3'-carboxylate; Limonin 17-beta-D-glucoside; limonin 17-beta-D-glucoside; limonin 17-beta-D-glucoside anion

KEGG C06740; MetaCyc GLUCOSYL-LIMONIN; ChEBI 57626

Formed in:
- H2O + UDP-glucose + Evodin => UDP + 2 H+ + Glucosyl-limonin (rxn06898, EC 2.4.1.210)
- UDP-glucose + Limonoate A-ring-lactone <=> UDP + H+ + Glucosyl-limonin (rxn14140, EC 2.4.1.210)
- H2O + Evodin + UDP-GLUCOSE => UDP + 2 H+ + Glucosyl-limonin (rxn17563, EC 2.4.1.210)
- UDP-glucose + Evodin => UDP + Glucosyl-limonin (rxn39496)